Pathway figure: Favipiravir and Its Structural Analogs: Antiviral Activity and Synthesis Methods
Paper: Favipiravir and Its Structural Analogs: Antiviral Activity and Synthesis Methods. I. D. Konstantinova, et al. Acta Naturae. 2022 Apr-Jun;14(2):16-38. PMC9307979, F4
Automatic matches of the figure's words to Mus musculus gene names (unchecked): oh, rh, Rf, Rtp

Caption: Scheme for the conversion of T-705 and T-1105 to their active metabolites, ribose-5’-triphosphates (RTPs), and a parallel pathway in which monophosphate forms (RMPs) of T-705 and T-1105 are converted to the RAD metabolite
